EHMT1: innate immunity interactions
Curated in InnateDB. Organism: Homo sapiens.

Complex of 3 interactors (physical association). anti bait coimmunoprecipitation, epithelial cell, embryonic kidney cell line, PMID 21131967
EHMT1 physically interacts with Rela (physical interaction). protein array, PMID 21131967; pull down, PMID 21131967; anti bait coimmunoprecipitation, PMID 21131967; isothermal titration calorimetry, PMID 21131967
IL8 interacts with EHMT1 (physical association). chromatin immunoprecipitation assay, epithelial cell, osteosarcoma cell line, PMID 21131967
MYC interacts with EHMT1 (physical association; MYC dna). chromatin immunoprecipitation assay, epithelial cell, osteosarcoma cell line, PMID 21131967
RELA interacts with EHMT1 (physical association). anti bait coimmunoprecipitation, epithelial cell, embryonic kidney cell line, PMID 21131967; affinity chromatography technology, PMID 21131967
Rela interacts with EHMT1 (physical association). anti tag coimmunoprecipitation, epithelial cell, embryonic kidney cell line, PMID 21131967
ZBTB46 interacts with EHMT1 (physical association). anti bait coimmunoprecipitation, epithelial cell, embryonic kidney cell line, PMID 26186194